acetylserotonin O-methyltransferase, plant
KEGG ortholog K22588
Symbol: ASMT
EC: 2.1.1.4

Reactions catalysed:
* S-Adenosyl-L-methionine + N-Acetylserotonin <=> S-Adenosyl-L-homocysteine + Melatonin (R03130)

Pathways:
* Tryptophan metabolism (map00380)
* Metabolic pathways (map01100)
* Biosynthesis of secondary metabolites (map01110)

Modules:
* Melatonin biosynthesis, plants, tryptophan => serotonin => melatonin (M00936)

Functional classification:
* Enzymes > 2. Transferases > 2.1  Transferring one-carbon groups > 2.1.1  Methyltransferases > 2.1.1.4  acetylserotonin O-methyltransferase

Genes in model organisms:
* Arabidopsis thaliana (thale cress): AT4G35150, AT4G35160
* Oryza sativa japonica (Japanese rice): ASMT, ASMT3, 4347994

Cross-references:
* GO: 0017096

References:
* Byeon Y et al. Cloning and functional characterization of the Arabidopsis N-acetylserotonin O-methyltransferase responsible for melatonin synthesis. J Pineal Res 60:65-73 (2016) doi:10.1111/jpi.12289
* Kang K et al. Molecular cloning of a plant N-acetylserotonin methyltransferase and its expression characteristics in rice. J Pineal Res 50:304-9 (2011) doi:10.1111/j.1600-079X.2010.00841.x
* Zheng X et al. Chloroplastic biosynthesis of melatonin and its involvement in protection of plants from salt stress. Sci Rep 7:41236 (2017) doi:10.1038/srep41236
